A compound

[Properties]
  Formula: C16H16O3
  Exact mass: 256.1099
  Mol weight: 256.30

The compound described above: Xenognosin A
KEGG compound C08731

[Cross-references]
  CAS: 76907-79-4
  PubChem: 10924
  ChEBI: 10075
  KNApSAcK: C00002390
  NIKKAJI: J2.766.817H
